# Dolichyl phosphate D-mannose
KEGG compound C03862
Also called: Dolichyl D-mannosyl phosphate; Dolichyl beta-D-mannosyl phosphate

Properties:
Formula: C26H47O9P(C5H8)n

Reactions:
GDP-mannose + Dolichyl phosphate <=> GDP + Dolichyl phosphate D-mannose (R01009, EC 2.4.1.83)
Dolichyl phosphate D-mannose + H2O <=> Dolichyl phosphate + D-Mannose (R01328, EC 3.1.4.49)
Dolichyl phosphate D-mannose + [Protein]-L-serine <=> Dolichyl phosphate + 3-O-(alpha-D-Mannosyl)-L-serinyl-[protein] (R04072, EC 2.4.1.109)
Dolichyl phosphate D-mannose + [Protein]-L-threonine <=> Dolichyl phosphate + 3-O-(alpha-D-Mannosyl)-L-threonyl-[protein] (R11399, EC 2.4.1.109)

Pathways:
N-Glycan biosynthesis (map00510)
Metabolic pathways (map01100)

Networks:
O-Glycan biosynthesis (nt06013)
N-Glycan biosynthesis (nt06015)
N-Glycan biosynthesis (nt06015)

Classification:
Lipids > PR  Prenol lipids > PR03 Polyprenols > PR0308 Dolichol monophosphates

Comment:
Same as: G10617

Cross-references:
PubChem: 6598
ChEBI: 15809
